Pathway figure: Association of CaMK2A and MeCP2 signaling pathways with cognitive ability in adolescents
Paper: Association of CaMK2A and MeCP2 signaling pathways with cognitive ability in adolescents. Li-Ching Lee, et al. Mol Brain. 2021;14:152. PMC8491411, F5
Candidate Homo sapiens genes, from OCR of the figure and alias matching: GRIA1, CALM1, CALM2, CALM3, KRIT1, CAMKMT, CAMK2A, GRIN1, GRIN2A, GRIN2B, GRIN2C, GRIN2D, GRIN3A, GRIN3B, MECP2

Caption: MeCP2 interaction with CaMK2A and CaMK2A phosphorylation signaling pathway plays a critical role in synaptogenesis and molecular mechanism of learning
